FSCN1 (fascin actin-bundling protein 1)
Homo sapiens, PhosphoSitePlus regulatory sites

Protein type: Actin-binding; Cytoskeletal; Motility/polarity/chemotaxis
UniProt: Q16658

Modified sites with a known effect (13):
- Y23 phosphorylation: LINCGNKyLTAEAFG | domain Fascin | process: cell growth, inhibited; cytoskeletal reorganization; cell motility, inhibited | note: reduce cell proliferation, cell migration and ?lopodia formation | PMID 28251354
- S38 phosphorylation: FKVNASAsSLKKKQI | domain Fascin | process: cell growth, inhibited; cytoskeletal reorganization; cell motility, inhibited | note: reduce cell proliferation, cell migration and ?lopodia formation | PMID 28251354
- S39 phosphorylation: KVNASASsLKKKQIW | domain Fascin | function: molecular association, regulation; intracellular localization; protein conformation | process: cell growth, inhibited; cell motility, inhibited; cytoskeletal reorganization | protein binding: FMNL2 (disrupted); ACTA1 (disrupted); ACTA1 (induced) | PMID 20137952; 27554857; 28251354; 30664308; 32294157; 8999969
- K41 ubiquitylation: NASASSLkKKQIWTL | domain Fascin | process: cytoskeletal reorganization | note: fascin bundling activity | PMID 27879315
- K42 ubiquitylation: ASASSLKkKQIWTLE | domain Fascin | process: cytoskeletal reorganization | note: fascin bundling activity | PMID 27879315
- K247 ubiquitylation: LKAGKATkVGKDELF | domain Fascin | process: cytoskeletal reorganization | note: fascin bundling activity | PMID 27879315
- K250 ubiquitylation: GKATKVGkDELFALE | domain Fascin | process: cytoskeletal reorganization | note: fascin bundling activity | PMID 27879315
- S274 phosphorylation: AANERNVsTRQGMDL | domain Fascin | process: cell growth, inhibited; cytoskeletal reorganization | note: negatively regulates esophageal squamous cancer cells (ESCCs)  behavior and ?lopodia formation | PMID 28251354
- K353 ubiquitylation: TLRASNGkFVTSKKN | domain Fascin | process: cytoskeletal reorganization | note: fascin bundling activity | PMID 27879315
- K399 ubiquitylation: HGFIGCRkVTGTLDA | domain Fascin | process: cytoskeletal reorganization | note: fascin bundling activity | PMID 27879315
- T403 phosphorylation: GCRKVTGtLDANRSS | domain Fascin | function: protein conformation | process: carcinogenesis, inhibited; cell growth, inhibited; cytoskeletal reorganization; cell motility, inhibited | PMID 35219877
- K471 acetylation: KVGGRYLkGDHAGVL | domain Fascin | process: cytoskeletal reorganization; cell motility, inhibited | note: inhibited cancer cell migration and tumor metastasis,  modulating its bundling to F-actin | PMID 34555274
- K471 ubiquitylation: KVGGRYLkGDHAGVL | domain Fascin | process: cytoskeletal reorganization | note: fascin bundling activity | PMID 27879315
